RHEA:87523: toluene + NADH + O2 + H(+) = 3-methylphenol + NAD(+) + H2O

Participants:
- toluene: CHEBI:17578; formula C7H8, charge 0; SMILES Cc1ccccc1
- NADH [NADH(2−)]: CHEBI:57945; formula C21H27N7O14P2, charge -2; SMILES NC(=O)C1=CN([C@@H]2O[C@H](COP(=O)([O-])OP(=O)([O-])OC[C@H]3O[C@@H](n4cnc5c(N)ncnc54)[C@H](O)[C@@H]3O)[C@@H](O)[C@H]2O)C=CC1
- O2 [dioxygen]: CHEBI:15379; formula O2, charge 0; SMILES O=O
- H(+) [hydron]: CHEBI:15378; formula H, charge 1; SMILES [H+]
- 3-methylphenol [m-cresol]: CHEBI:17231; formula C7H8O, charge 0; SMILES Cc1cccc(O)c1
- NAD(+) [NAD(1−)]: CHEBI:57540; formula C21H26N7O14P2, charge -1; SMILES NC(=O)c1ccc[n+]([C@@H]2O[C@H](COP(=O)([O-])OP(=O)([O-])OC[C@H]3O[C@@H](n4cnc5c(N)ncnc54)[C@H](O)[C@@H]3O)[C@@H](O)[C@H]2O)c1
- H2O [water]: CHEBI:15377; formula H2O, charge 0; SMILES O
Status: approved, chemically balanced.

Literature: PMID:15126473, PMID:8206853
